Mapk10 (MGI:MGI:1346863)
GO-CAM causal activity model. Organism: Mus musculus.

Annotated activities:
- Mapk10 has protein binding; input Sarm1 [physical interaction: PMID 17724133]
- Mapk10 has protein binding; input Mapk8ip3 [physical interaction: PMID 15767678]
- Mapk10 has protein binding; input Spag9 [physical interaction: PMID 15767678]
- Mapk10 has protein binding; input Mapkbp1 [physical interaction: PMID 10471813]
Other statements:
- Mapk10 (located in cytoplasm) [direct assay: PMID 17724133]
- Mapk10 (located in mitochondrion) [direct assay: PMID 17724133]
- Mapk10 (located in plasma membrane) [direct assay: PMID 17724133]
- Mapk10 (located in postsynaptic density) [direct assay: PMID 17114649]